Compound: 3'-Deoxydihydrostreptomycin 3''-phosphate
KEGG compound C04526

## Properties
Formula: C21H42N7O14P
Exact mass: 647.2527
Mol weight: 647.5704

## Cross-references
PubChem: 7137
ChEBI: 27599
NIKKAJI: J2.751.607F
